Oxidoreductase NAD-binding domain-containing protein 1 (gene OXNAD1, UniProt Q58DM7, BMDBP00886)

Organism: Bos taurus
Type: enzyme
EC: 1.-.-.-
General function: Coenzyme transport and metabolism

Associated metabolites:
NAD; FAD